# BOS complex, NOMO3 variant
Type: complex
Organism: Homo sapiens
Identifier: SIGNOR-C578
Members: TMEM147, NOMO3, NCLN

Targets:
1. BOS complex, NOMO3 variant (complex) stabilizes SEC61 complex (complex) by binding. PMID 38896445